ATP5PD (ATP synthase, H+ transporting, mitochondrial Fo complex, subunit d)
Signalling relations curated in SPIKE. Organism: Homo sapiens.

Member of: ATPase CF(0) (complex)
Interacts with: CAMSAP2 (IP) [PMID 16713569]; GET4 (IP) [PMID 16169070]